Zfp628 (MGI:MGI:2665174)
GO-CAM causal activity model. Organism: Mus musculus.

Annotated activities:
- Zfp628 has DNA binding [direct assay: PMID 15556296]
- Zfp628 has DNA-binding transcription factor activity [direct assay: PMID 15556296]
- Zfp628 acts causally upstream of or within regulation of DNA-templated transcription [direct assay: PMID 15556296]
Other statements:
- Zfp628 (located in nucleus) [direct assay: PMID 15556296]